Curated chemical-gene interactions, Comparative Toxicogenomics Database
Organism: Hepatus pudibundus

Effects on cell and tissue processes:
- [Ouabain co-treated with the compound] results in increased cellular response to osmotic stress, in Gills, Cells, Cultured (PMID 22115908)
- [[Ouabain co-treated with the compound] results in increased cellular response to osmotic stress] which results in increased negative regulation of cell volume, in Gills, Cells, Cultured (PMID 22115908)
- the compound results in increased negative regulation of cell volume, in Gills, Cells, Cultured (PMID 22115908)
- Mercuric Chloride inhibits the reaction [the compound results in increased negative regulation of cell volume], in Gills, Cells, Cultured (PMID 22115908)
- [Ouabain co-treated with the compound] results in increased negative regulation of cell volume, in Gills, Cells, Cultured (PMID 22115908)
- Verapamil inhibits the reaction [the compound results in increased negative regulation of cell volume], in Gills, Cells, Cultured (PMID 22115908)
- the compound results in increased positive regulation of cell death, in Gills, Cells, Cultured (PMID 22115908)
- the compound inhibits the reaction [Mercuric Chloride results in increased positive regulation of cell volume], in Gills, Cells, Cultured (PMID 22115908)

Compound: lead nitrate (MeSH C017461)
